Left side:
- selenate (inside): CHEBI:15075; formula O4Se, charge -2; SMILES O=[Se](=O)([O-])[O-]
Right side:
- selenate (outside): CHEBI:15075; formula O4Se, charge -2; SMILES O=[Se](=O)([O-])[O-]
Reaction SMILES (left to right): O=[Se](=O)([O-])[O-]>>O=[Se](=O)([O-])[O-]
Status: approved, transport across a membrane, chemically balanced.

Literature: PMID:3897189, PMID:21301930

These participants make up RHEA:34887: selenate(in) = selenate(out)
